A compound

[Properties]
Formula: C35H36N4O4
Exact mass: 576.2737
Mol weight: 576.6847

[Reactions]
2 S-Adenosyl-L-methionine + Heme + 2 Reduced flavodoxin <=> S-Adenosyl-L-homocysteine + L-Methionine + 5'-Deoxyadenosine + this compound + Fe2+ + 2 Oxidized flavodoxin (R11700, EC 2.1.1.342)

Name of this compound: Anaerobilin
KEGG compound C21603

[Cross-references]
PubChem: 340125661
